depdc5 (ZFIN:ZDB-GENE-091204-356)
GO-CAM causal activity model. Organism: Danio rerio.

Annotated activities:
- depdc5 acts causally upstream of or within swimming behavior [mutant phenotype: PMID 29761115]
- depdc5 acts causally upstream of or within regulation of neuronal action potential [mutant phenotype: PMID 29761115]